LRIF1: pathway-derived functional interactions
Reactome functional interaction network. Organism: Homo sapiens.

LRIF1 is acted on by [expression control] CEBPB, E2F1, E2F4, ELF1, EP300, FOXA1, FOXA2, HNF4A, HNF4G, JUND, RXRA, SP1, SRF, USF1, YY1.